The Signaling Adaptor Protein KARAP/DAP12/TYROBP (SAP-KDT) Family (TC 8.A.128)

Transporter Classification Database family. Class 8: Accessory Factors Involved in Transport; subclass 8.A: Auxiliary transport proteins.

The Signaling Adaptor Protein KARAP/DAP12/TYROBP (SAP-KDT) Family

The signaling adaptor protein KARAP/DAP12/TYROBP (killer cell activating receptor-associated protein / DNAX activating protein of 12 kDa / tyrosine kinase binding protein) belongs to the family of transmembrane polypeptides bearing an intracytoplasmic immunoreceptor tyrosine-based activation motif (ITAM) (Tomasello and Vivier 2005). This adaptor, initially characterized in NK cells, is associated with multiple cell-surface activating receptors, including ionophoric receptors, expressed in both lymphoid and myeloid lineages. The main features of KARAP/DAP12 reveal its involvement in a broad array of biological functions. KARAP/DAP12 is a wiring component for NK cell anti-viral function (e.g. mouse cytomegalovirus via its association with mouse Ly49H) and NK cell anti-tumoral function (e.g. via its association with mouse NKG2D or human NKp44). KARAP/DAP12 is also involved in inflammatory reactions via its coupling to myeloid receptors, such as the triggering receptors expressed by myeloid cells (TREM) displayed by neutrophils, monocytes/macrophages and dendritic cells. Bone remodeling and brain function are also dependent upon the integrity of KARAP/DAP12 signals (Tomasello and Vivier 2005).

DAP12 (KARAP) amplifies inflammation and increases mortality from endotoxemia and septic peritonitis (Turnbull et al. 2005). Intrapulmonary, adenovirus-mediated overexpression of KARAP/DAP12 enhances fungal clearance during invasive aspergillosis (Carpenter et al. 2005). Mutations in KARAP/DAP12, a key protein of microglial activation, impacts synaptic functions in hippocampus, and synapses protein content (Bessis et al. 2007). Signal adaptor proteins, DAP10 and DAP12 associate with MDL-1 to trigger osteoclastogenesis (Inui et al. 2009). DAP12 impacts trafficking and surface stability of killer immunoglobulin-like receptors on natural killer cells (Mulrooney et al. 2013). As a microglial surface receptor, TREM2 interacts with DAP12 to initiate signal transduction pathways that promote microglial cell activation, phagocytosis, and microglial cell survival (Mecca et al. 2018). Defective TREM2-DAP12 functions play a central role in the pathogenesis of several diseases. The CX3CL1 (fractalkine)-CX3CR1 signaling represents the most important communication channel between neurons and microglia. The expression of CX3CL1 in neurons and of its receptor CX3CR1 in microglia determines a specific interaction, playing fundamental roles in the regulation of the maturation and function of these cells (Mecca et al. 2018).

As of 3/1/2020, subfamilies 2 and 4 are closely related, and 3 and 5 are closely related. It is not certain that subfamilies 2 and 4 belong in this family. However, it appears that all other subfamilies are likely to be members of this family. There is little evidence that subfamily 7 belongs to this family. Also, families 8.A.128, 8.A 23 are highly likely to be related, and possibly 8.A.24 is related as well.